One subsystem of iECO111_1330, a genome-scale metabolic model of Escherichia coli O111:H- str. 11128: 14 reactions and 14 genes.

1. D-serine dehydrogenase
   Nicotinamide adenine dinucleotide phosphate + D-Serine <-> 2-Aminomalonate semialdehyde + H+ + Nicotinamide adenine dinucleotide phosphate - reduced  (cytosol)
   Genes: ydfG [ECO111_1942]
   Rhea 30107, 30109; MetaNetX MNXR97797

2. L-serine dehydrogenase, EC 1.1.1.276
   Nicotinamide adenine dinucleotide phosphate + L-Serine <-> 2-Aminomalonate semialdehyde + H+ + Nicotinamide adenine dinucleotide phosphate - reduced  (cytosol)
   Genes: ydfG [ECO111_1942]
   Rhea 21596, 21599; KEGG R06126; MetaNetX MNXR101242

3. Glycerate kinase, EC 2.7.1.31, 2.7.1.165
   ATP + (R)-Glycerate -> D-Glycerate 2-phosphate + ADP + H+  (cytosol)
   Genes: garK [ECO111_3946]
   Rhea 27380, 27378; KEGG R08572; MetaNetX MNXR100329

4. N-methyltryptophan oxidase, EC 1.5.3.2
   N-Methyltryptophan + H2O + O2 -> Formaldehyde + Hydrogen peroxide + L-Tryptophan  (cytosol)
   Genes: solA [ECO111_1336]
   Rhea 28009, 28008; MetaNetX MNXR101761

5. Phosphoglycerate dehydrogenase, EC 1.1.1.95
   3-Phospho-D-glycerate + Nicotinamide adenine dinucleotide -> 3-Phosphohydroxypyruvate + H+ + Nicotinamide adenine dinucleotide - reduced  (cytosol)
   Genes: serA [ECO111_3650]
   Rhea 12644, 12643; KEGG R01513; MetaNetX MNXR102527

6. Phosphoserine transaminase, EC 2.6.1.52
   3-Phosphohydroxypyruvate + L-Glutamate -> 2-Oxoglutarate + O-Phospho-L-serine  (cytosol)
   Genes: serC [ECO111_0975]
   Rhea 14331, 14329; KEGG R04173; MetaNetX MNXR103225

7. Phosphoserine phosphatase (L-serine), EC 3.1.3.3
   H2O + O-Phospho-L-serine -> Phosphate + L-Serine  (cytosol)
   Genes: serB [ECO111_5249]
   Rhea 21208, 21211; KEGG R00582; MetaNetX MNXR103260

8. Glycine hydroxymethyltransferase, reversible, EC 2.1.2.1
   L-Serine + 5,6,7,8-Tetrahydrofolate <-> Glycine + H2O + 5,10-Methylenetetrahydrofolate  (cytosol)
   Genes: glyA [ECO111_3277]
   Rhea 15481, 15483; KEGG R00945; MetaNetX MNXR100142

9. Glycine C-acetyltransferase, EC 2.3.1.29, 2.3.1.37
   Acetyl-CoA + Glycine <-> L-2-Amino-3-oxobutanoate + Coenzyme A  (cytosol)
   Genes: kbl [ECO111_4442]
   Rhea 20736, 20737; KEGG R00371; MetaNetX MNXR100313

10. L-serine deaminase, EC 4.3.1.15, 4.3.1.19, 4.3.1.17
   L-Serine -> Ammonium + Pyruvate  (cytosol)
   Genes: sdaB [ECO111_3522] or sdaA [ECO111_2320] or sdaA [ECO111_2320] or tnaA [ECO111_4535]
   Rhea 19170, 19169; KEGG R00220, R00223; MetaNetX MNXR104339

11. Phospho-L-serine phosphatase (periplasmic), EC 3.1.3.3
   H2O + O-Phospho-L-serine -> Phosphate + L-Serine  (periplasm)
   Genes: aphA [ECO111_4930]
   Rhea 21208, 21211; KEGG R00582; MetaNetX MNXR103260

12. Sarcosine oxidase, EC 1.5.3.1
   H2O + O2 + Sarcosine -> Formaldehyde + Glycine + Hydrogen peroxide  (cytosol)
   Genes: solA [ECO111_1336]
   Rhea 13315, 13314; KEGG R00610; MetaNetX MNXR104272

13. D-serine deaminase, EC 4.3.1.18
   D-Serine -> Ammonium + Pyruvate  (cytosol)
   Genes: dsdA
   Rhea 13980, 13979; KEGG R00221; MetaNetX MNXR104338

14. L-threonine dehydrogenase, EC 1.1.1.103
   Nicotinamide adenine dinucleotide + L-Threonine -> L-2-Amino-3-oxobutanoate + H+ + Nicotinamide adenine dinucleotide - reduced  (cytosol)
   Genes: tdh [ECO111_4441]
   Rhea 13161, 13164; KEGG R01465; MetaNetX MNXR103402

Genes: ydfG, glyA, kbl, garK, solA, serA, serC, serB, aphA, dsdA, sdaB, sdaA, tnaA, tdh

Subsystem: Glycine and Serine Metabolism